Caption: Full elucidated mechanism of the photoredox cycle (top) and cobalt cycle (bottom) with DFT energies (kcal mol–1) in gray for selected steps. Techniques used to probe various steps in the mechanism are indicated. Only the pathway from the Z isomer toward the major product (syn) is shown; a corresponding higher energy pathway exists for the E-allyl isomer.
Paper: Decoding Key Transient Inter-Catalyst Interactions in a Reductive Metallaphotoredox-Catalyzed Allylation Reaction. Bart Limburg, et al. J Am Chem Soc. 2022 Jun 22;144(24):10912-10920. PMC9228067, F5
Pathway figure: Decoding Key Transient Inter-Catalyst Interactions in a Reductive Metallaphotoredox-Catalyzed Allylation Reaction
